Reaction: reduced [flavodoxin] + glycyl-[formate C-acetyltransferase] + S-adenosyl-L-methionine = glycin-2-yl radical-[formate C-acetyltransferase] + semiquinone [flavodoxin] + 5'-deoxyadenosine + L-methionine
Not balanced or not checked.
Compounds:
- reduced [flavodoxin] (MNXM1090175; rheaG:10622)
- glycyl-[formate C-acetyltransferase] (MNXM1090436; rheaG:12190)
- S-adenosyl-L-methionine (MNXM1363767; chebi:59789), C15H23N6O5S, charge 1, SMILES C[S+](CC[C@H]([NH3+])C(=O)[O-])C[C@H]1O[C@@H](N2C=NC3=C2N=CN=C3N)[C@H](O)[C@@H]1O
- glycin-2-yl radical-[formate C-acetyltransferase] (MNXM1090437; rheaG:12191)
- semiquinone [flavodoxin] (MNXM1090905; rheaG:14480)
- 5'-deoxyadenosine (MNXM1103313; chebi:17319), C10H13N5O3, charge 0, SMILES C[C@H]1O[C@@H](N2C=NC3=C2N=CN=C3N)[C@H](O)[C@@H]1O
- L-methionine (MNXM738804; chebi:57844), C5H11NO2S, charge 0, SMILES CSCC[C@H]([NH3+])C(=O)[O-]

The same reaction in each source database:
- Rhea: glycyl-[formate C-acetyltransferase] + reduced [flavodoxin] + S-adenosyl-L-methionine = glycin-2-yl radical-[formate C-acetyltransferase] + semiquinone [flavodoxin] + 5'-deoxyadenosine + L-methionine + H(+)

Names: [formate-C-acetyltransferase]-activating enzyme
EC numbers: 1.97.1.4 ([formate-C-acetyltransferase]-activating enzyme)
Source identifiers: Rhea 19225
MetaNetX MNXR166007
